# 1-Hexadecanoyl-2-(9Z-octadecenoyl)-sn-glycero-3-phospho-sn-glycerol 3'-phosphate
KEGG compound C13885

Properties:
* Formula: C40H78O13P2
* Exact mass: 828.4918
* Mol weight: 828.987

Classification:
* Lipids > GP  Glycerophospholipids > GP05 Glycerophosphoglycerophosphates > GP0501 Diacylglycerophosphoglycerophosphates

Cross-references:
* PubChem: 854130
* ChEBI: 34081
* 3DMET: B05668
* NIKKAJI: J2.787.075I
